voacamine
Homo sapiens, Comparative Toxicogenomics Database, MeSH C005891

Voacamine affects the localization of protein:
- RELA (PMID 34856211)

Interactions in context:
- [voacamine co-treated with Paclitaxel] results in increased cleavage of PARP1 protein (PMID 34856211)
- Paclitaxel promotes the reaction [voacamine affects the localization of RELA protein] (PMID 34856211)

Effects on cell and tissue processes:
- Paclitaxel promotes the reaction [voacamine results in increased apoptotic process], in Ovary, Cell Line, Tumor (PMID 34856211)
- voacamine promotes the reaction [Paclitaxel results in increased apoptotic process], in Ovary, Cell Line, Tumor (PMID 34856211)
- voacamine results in increased apoptotic process, in Ovary, Cell Line, Tumor (PMID 34856211)
- [voacamine results in increased susceptibility to Doxorubicin] which results in decreased cell-abiotic substrate adhesion, in Ovary, Cell Line, Tumor (PMID 34856211)
- [voacamine results in increased susceptibility to Paclitaxel] which results in decreased cell-abiotic substrate adhesion, in Ovary, Cell Line, Tumor (PMID 34856211)
- [voacamine results in increased susceptibility to Doxorubicin] which results in decreased cellular metabolic process, in Ovary, Cell Line, Tumor (PMID 34856211)
- [voacamine results in increased susceptibility to Doxorubicin] which results in decreased cellular metabolic process, in Colon, Cell Line, Tumor (PMID 34856211)
- [voacamine results in increased susceptibility to Fluorouracil] which results in decreased cellular metabolic process, in Colon, Cell Line, Tumor (PMID 34856211)
- [voacamine results in increased susceptibility to Paclitaxel] which results in decreased cellular metabolic process, in Ovary, Cell Line, Tumor (PMID 34856211)
- [[voacamine co-treated with Paclitaxel] affects mitotic cell cycle process] which results in increased G0 to G1 transition, in Ovary, Cell Line, Tumor (PMID 34856211)
- [[voacamine co-treated with Doxorubicin] affects mitotic cell cycle process] which results in increased G2/M transition of mitotic cell cycle, in Ovary, Cell Line, Tumor (PMID 34856211)
- [voacamine co-treated with Doxorubicin] affects mitotic cell cycle process, in Ovary, Cell Line, Tumor (PMID 34856211)
- [[voacamine co-treated with Doxorubicin] affects mitotic cell cycle process] which results in decreased mitotic G1 phase, in Ovary, Cell Line, Tumor (PMID 34856211)
- [voacamine co-treated with Paclitaxel] affects mitotic cell cycle process, in Ovary, Cell Line, Tumor (PMID 34856211)
- [[voacamine co-treated with Paclitaxel] affects mitotic cell cycle process] which results in decreased mitotic G1 phase, in Ovary, Cell Line, Tumor (PMID 34856211)
